Relations of Homo sapiens ZSCAN5A in Comparative Toxicogenomics Database, through Pathway Commons
This database curates links between chemicals and genes. Its gene-to-gene pairs are inferred by rule, often only because both genes are linked to the same chemical, so the cited papers may not show a direct effect.

ZSCAN5A is affected by Aflatoxin B2 alpha [PMID 30157460]; CGP 52608 [PMID 28238834]; FR900359 [PMID 37730182]; N(alpha)-methyl-L-tryptophan [PMID 31054353]; Zinc deficiency [PMID 18593933]; acrylamide [PMID 32763439]; aflatoxin B1 [PMID 30157460]; all-trans-retinoic acid [PMID 33167477]; benzo[a]pyrene [PMID 27901495, 30157460]; benzo[a]pyrene diol epoxide I [PMID 26238291]; benzo[e]pyrene [PMID 30157460]; bisphenol A [PMID 27685785]; cadmium atom [PMID 35301059]; caffeine [PMID 35688186]; carbamazepine [PMID 25979313]; cisplatin [PMID 27392435]; copper(II) sulfate [PMID 19549813]; cyclosporin A [PMID 25562108]; formaldehyde [PMID 23649840]; geraniol [PMID 27683099]; hydrogen peroxide [PMID 20044591]; iron dichloride [PMID 35984750]; methapyrilene [PMID 30157460]; sunitinib [PMID 31533062]; testosterone [PMID 33359661].
ZSCAN5A is affected by vorinostat [PMID 27188386].
ZSCAN5A is in a complex with RORA.